Text mining of the figure suggests these Homo sapiens genes: HTRA2, BAX, FAS, FADD, XIAP, TNF, SEA, ROCK1
Text mining of the figure suggests these Mus musculus genes: Htra2, Bax, Mv, Fas, Fadd, Xiap, Tnf, te, sea, Rock1

Caption: Apoptosis can be triggered by intrinsic and extrinsic pathways. BH3-only proteins have crucial roles in intrinsic apoptosis, which can bind to anti-apoptotic proteins and inhibit their function, thereby inducing mitochondrial outer membrane permeabilization (MOMP). Afterward, released cytochrome c binds apoptotic peptidase activating factor 1 (APAF1) and leads to the formation of apoptosome. The caspase 9 is activated in this complex, in turn, it activates the executioner caspase 3/7. The extrinsic apoptotic pathway is initiated by ligand‐receptor binding, and then these death receptors can recruit caspase-binding adapter proteins to form the “death-inducing signaling complex (DISC)”, which activates caspase 8 and downstream effector caspases 3 and 7. The executioner caspases further cause internucleosomal DNA fragmentation, membrane blebbing, and apoptotic body formation. Macrophages can recognize the ‘eat me’ signals on the surface of these bodies, such as phosphatidylserine (PS), to mediate efferocytosis. Whereas, lipid metabolism disorder and calcium-phosphate imbalance can give rise to phagocytic dysfunction of macrophages and increased release of pro-calcific matrix vesicles. Furthermore, apoptotic bodies serve as nucleation points for calcium crystals with the deposition of hydroxyapatite. Together, these changes lead to vascular mineralization.
Paper: Programmed cell death in atherosclerosis and vascular calcification. Min Li, et al. Cell Death Dis. 2022 May;13(5):467. PMC9117271, F1
Pathway figure: Apoptotic signaling in VC
